L-lysine biosynthesis via DAP pathway in Thioalkalivibrio sulfidiphilus (strain HL-EbGR7)

Class: Amino-acid biosynthesis

Sub-pathway: (S)-tetrahydrodipicolinate from L-aspartate
Step 3 of 4: 4-hydroxy-tetrahydrodipicolinate synthase, gene dapA (Tgr7_0827), UniProt B8GN57, EC 4.3.3.7
  L-aspartate 4-semialdehyde + pyruvate = (2S,4S)-4-hydroxy-2,3,4,5-tetrahydrodipicolinate + H2O + H(+) [RHEA:34171]
  Location: Cytoplasm
  Evidence for the pathway: by sequence model
Step 4 of 4: 4-hydroxy-tetrahydrodipicolinate reductase, gene dapB (Tgr7_0974), UniProt B8GNX3, EC 1.17.1.8
  (S)-2,3,4,5-tetrahydrodipicolinate + NAD(+) + H2O = (2S,4S)-4-hydroxy-2,3,4,5-tetrahydrodipicolinate + NADH + H(+) [RHEA:35323]
  (S)-2,3,4,5-tetrahydrodipicolinate + NADP(+) + H2O = (2S,4S)-4-hydroxy-2,3,4,5-tetrahydrodipicolinate + NADPH + H(+) [RHEA:35331]
  Location: Cytoplasm
  Function: Catalyzes the conversion of 4-hydroxy-tetrahydrodipicolinate (HTPA) to tetrahydrodipicolinate.
  Evidence for the pathway: by sequence model

Sub-pathway: LL-2,6-diaminopimelate from (S)-tetrahydrodipicolinate (succinylase route)
Step 1 of 3: 2,3,4,5-tetrahydropyridine-2,6-dicarboxylate N-succinyltransferase, gene dapD (Tgr7_1152), UniProt B8GPS1, EC 2.3.1.117
  (S)-2,3,4,5-tetrahydrodipicolinate + succinyl-CoA + H2O = (S)-2-succinylamino-6-oxoheptanedioate + CoA [RHEA:17325]
  Location: Cytoplasm
  Evidence for the pathway: by sequence model
Step 3 of 3: Succinyl-diaminopimelate desuccinylase, gene dapE (Tgr7_1150), UniProt B8GPR9, EC 3.5.1.18
  N-succinyl-(2S,6S)-2,6-diaminopimelate + H2O = (2S,6S)-2,6-diaminopimelate + succinate [RHEA:22608]
  Cofactors: Zn(2+), Co(2+)
  Evidence for the pathway: by sequence model

Sub-pathway: DL-2,6-diaminopimelate from LL-2,6-diaminopimelate
Step 1 of 1: Diaminopimelate epimerase, gene dapF (Tgr7_0045), UniProt B8GT89, EC 5.1.1.7
  (2S,6S)-2,6-diaminopimelate = meso-2,6-diaminopimelate [RHEA:15393]
  Location: Cytoplasm
  Function: Catalyzes the stereoinversion of LL-2,6-diaminopimelate (L,L-DAP) to meso-diaminopimelate (meso-DAP), a precursor of L-lysine and an essential component of the bacterial peptidoglycan.
  Evidence for the pathway: by sequence model
